CDP-diacylglycerol biosynthesis in Bacillus subtilis (strain 168)

Class: Phospholipid metabolism

Sub-pathway: CDP-diacylglycerol from sn-glycerol 3-phosphate
Step 3 of 3: Phosphatidate cytidylyltransferase, gene cdsA (BSU16540), UniProt O31752, EC 2.7.7.41
  a 1,2-diacyl-sn-glycero-3-phosphate + CTP + H(+) => a CDP-1,2-diacyl-sn-glycerol + diphosphate [RHEA:16229]
  Location: Cell membrane; Multi-pass membrane protein
  Function: Transferase that catalyzes the synthesis of a CDP-diacylglycerol (CDP-DAG), the activated form of a phosphatidate.
  Evidence for the pathway: by similarity
